MNXR151872: ammonia:ferricytochrome-c oxidoreductase

Reaction: nitrite (MNXM107) + 8 H(+) (MNXM1) + 6 Cytochrome c2 (MNXM731962) = NH4(+) (MNXM729302) + 6 Cytochrome c3 (MNXM731953) + 2 H2O (WATER)
Mass and charge balanced.
Compounds:
- nitrite (MNXM107; chebi:16301), NO2, charge -1, SMILES O=N[O-]
- H(+) (MNXM1; mnx:PROTON), H, charge 1, SMILES [H+]
- Cytochrome c2 (MNXM731962; seedM:cpd00110), C42H42FeN8O8S2*4, charge -2, SMILES [*]NC(=O)[C@H](CSC(C)C1=C(C)C2=N/C1=C\C1=C(C)C(CCC(=O)[O-])=C3/C=C4\N=C(/C=C5/C(C)=C(C(C)SC[C@H](NC([*])=O)C(=O)N[*])/C(=C/2)N5[Fe]N13)C(C)=C4CCC(=O)[O-])NC([*])=O
- NH4(+) (MNXM729302; chebi:28938), H4N, charge 1, SMILES [H][N+]([H])([H])[H]
- Cytochrome c3 (MNXM731953; seedM:cpd00109), C42H42FeN8O8S2*4, charge -1, SMILES [*]NC(=O)[C@H](CSC(C)C1=C(C)C2=N/C1=C\C1=C(C)C(CCC(=O)[O-])=C3/C=C4\N=C(/C=C5/C(C)=C(C(C)SC[C@H](NC([*])=O)C(=O)N[*])/C(=C/2)N5[Fe+]N13)C(C)=C4CCC(=O)[O-])NC([*])=O
- H2O (WATER; mnx:WATER), H2O, charge 0, SMILES [H]O[H]
EC numbers: 1.7.2.2 (nitrite reductase (cytochrome; ammonia-forming))

The same reaction in each source database:
- ModelSEED rxn03978 (ammonia:ferricytochrome-c oxidoreductase; R05712): 2 H2O + NH3 + 6 Cytochrome c3+ = 7 H+ + Nitrite + 6 Cytochrome c2+
